Reaction: Premithramycin A1 (MNXM1370635) + dTDP-beta-D-oliose (MNXM8569) = premithramycin A2' (MNXM1372562) + dTDP (MNXM152) + 3 H(+) (MNXM1)
Mass and charge balanced.
Compounds:
- Premithramycin A1 (MNXM1370635; chebi:32046), C27H28O12, charge 0, SMILES CO[C@@H]1C(O)=C(C(C)=O)C(=O)[C@@]2(O[C@H]3C[C@@H](O)[C@H](O)[C@@H](C)O3)C(=O)C3=C(O)C4=C(O)C=C(O)C=C4C=C3C[C@@H]12
- dTDP-beta-D-oliose (MNXM8569; chebi:32338), C16H26N2O14P2, charge 0, SMILES CC1=CN([C@H]2C[C@H](O)[C@@H](COP(=O)(O)OP(=O)(O)O[C@@H]3C[C@@H](O)[C@@H](O)[C@@H](C)O3)O2)C(=O)NC1=O
- premithramycin A2' (MNXM1372562; chebi:32047), C33H38O15, charge 0, SMILES CO[C@@H]1C(O)=C(C(C)=O)C(=O)[C@@]2(O[C@H]3C[C@@H](O[C@H]4C[C@@H](O)[C@@H](O)[C@@H](C)O4)[C@H](O)[C@@H](C)O3)C(=O)C3=C(O)C4=C(O)C=C(O)C=C4C=C3C[C@@H]12
- dTDP (MNXM152; chebi:58369), C10H13N2O11P2, charge -3, SMILES CC1=CN([C@H]2C[C@H](O)[C@@H](COP(=O)([O-])OP(=O)([O-])[O-])O2)C(=O)NC1=O
- H(+) (MNXM1; mnx:PROTON), H, charge 1, SMILES [H+]

The same reaction in each source database:
- KEGG: Premithramycin A1 + dTDP-D-oliose <=> Premithramycin A2' + dTDP
- MetaCyc: premithramycin A1 + dTDP-alpha-D-oliose => premithramycin A2 + dTDP + H+

Names: dTDP-D-oliose:premithramycin-A1 D-oliosyltransferase
EC numbers: 2.4.1; 2.4.1.-
Source identifiers: KEGG R06717, MetaCyc RXN-13376
MetaNetX MNXR195965
